a peptidoglycan internal segment (E. faecium, tetrapeptide) (cpd44910) in ModelSEED biochemistry

formula C86H142N22O41R2, charge 0; SMILES *O[C@@H]1O[C@H](CO)[C@@H](O[C@@H]2O[C@H](CO)[C@@H](O[C@@H]3O[C@H](CO)[C@@H](O[C@@H]4O[C@H](CO)[C@@H](O*)[C@H](O)[C@H]4NC(C)=O)[C@H](O[C@H](C)C(=O)NC(C)C(=O)N[C@H](CCC(=O)N[C@H](CCCCNC(=O)C[C@@H]([NH3+])C(N)=O)C(=O)N[C@H](C)C(=O)N[C@H](C)C(=O)[O-])C(N)=O)[C@H]3NC(C)=O)[C@H](O)[C@H]2NC(C)=O)[C@H](O[C@H](C)C(=O)NC(C)C(=O)N[C@H](CCC(=O)N[C@H](CCCCNC(=O)C[C@@H]([NH3+])C(N)=O)C(=O)N[C@H](C)C(=O)N[C@H](C)C(=O)[O-])C(N)=O)[C@H]1NC(C)=O

Synonyms: a peptidoglycan segment (E. faeciums)

MetaCyc CPD-24786

Consumed in:
- a peptidoglycan internal segment (E. faecium, tetrapeptide) + a nascent peptidoglycan (E. faeciums) <=> D-Alanine + a peptidoglycan with D,D cross-link (E. faecium) (rxn57237)
- a peptidoglycan internal segment (E. faecium, tetrapeptide) + a nascent peptidoglycan (E. faecium, tetrapeptide) <=> D-Alanine + a peptidoglycan tetramer with L,D cross-links (L-lys-D-Asn-L-Lys) (rxn59370)